Decreased proliferation of cortical neural progenitor cells leads to Altered brain morphology
Key event relationship 3111, AOP-Wiki
Upstream event: Decreased proliferation of cortical neural progenitor cells
Downstream event: Altered brain morphology

Part of:
- Retinoic acid receptor agonism during neurodevelopment leading to impaired learning and memory (AOP 520)